Pathway figure: Persistence of myelofibrosis treated with ruxolitinib: biology and clinical implications
Paper: Persistence of myelofibrosis treated with ruxolitinib: biology and clinical implications. David M. Ross, et al. Haematologica. 2021 May 1;106(5):1244-1253. PMC8094080, F2
Possible Homo sapiens genes, matched automatically to the figure's text: JAK2, STAT5A, STAT5B, EPHB2, MAPK1, MAPK3, STAT3, MAP2K7, MAP2K1, MAP2K2

Caption: Signaling in JAK2 V617F cells before, during, and after discontinuation of ruxolitinib. Schematic representation of JAK-STAT activation in JAK2 V617F myeloproliferative neoplastic cells. (A) JAK2 V617F leads to increased signaling through STAT5/STAT3/ERK leading to proliferation and inflammation. (B) In the presence of a type 1 JAK2 inhibitor, such as ruxolitinib, signaling through the JAK-STAT pathway is abrogated, but so too is ubiquitination and degradation of JAK2, leading to accumulation of p-JAK2. Signaling through MEK/ERK remains activated and contributes to disease persistence. (C) Ruxolitinib discontinuation leads to transiently increased signaling through the accumulated pool of p-JAK2 with inflammatory symptoms.
